A biochemical reaction

[Equation]
Stemod-13(17)-ene + 3 Oxygen + 3 [Reduced NADPH---hemoprotein reductase] <=> syn-Stemoden-19-oate + 3 [Oxidized NADPH---hemoprotein reductase] + 4 H2O

[Compounds]
* H2O (C00001, H2O)
* Oxygen (C00007, O2)
* [Reduced NADPH---hemoprotein reductase] (C03024)
* [Oxidized NADPH---hemoprotein reductase] (C03161)
* Stemod-13(17)-ene (C18224, C20H32)
* syn-Stemoden-19-oate (C20208, C20H30O2)

[Substrate-product pairs]
* Stemod-13(17)-ene / syn-Stemoden-19-oate (RC01952)

[Pathways]
* Diterpenoid biosynthesis (map00904)
* Biosynthesis of secondary metabolites (map01110)

This reaction is stemod-13(17)-ene,[reduced NADPH---hemoprotein reductase]:oxygen 19-oxidoreductase.
KEGG reaction R09921

[Enzymes]
* 9beta-pimara-7,15-diene oxidase (EC 1.14.14.111)
* Transferred to 1.14.14.111 (EC 1.14.13.144)

[Orthologs]
* 9beta-pimara-7,15-diene oxidase (CYP99A2_3, K16085)

[Comment]
* three-step reaction (similar to R09862+R09863+R09864)
